MNXR96508: reaction in the MetaNetX namespace

Reaction: CMP + 1,2-sn-glycerol 3-phosphate = Cdp diacylglycerol (C19:0, C19:0) + H2O
Not balanced or not checked.
Compounds:
- CMP (MNXM1103302; chebi:60377), C9H12N3O8P, charge -2, SMILES NC1=NC(=O)N([C@@H]2O[C@H](COP(=O)([O-])[O-])[C@@H](O)[C@H]2O)C=C1
- 1,2-sn-glycerol 3-phosphate (MNXM7962; biggM:pa190190)
- Cdp diacylglycerol (C19:0, C19:0) (MNXM4506; biggM:cdpc19c19g)
- H2O (WATER; mnx:WATER), H2O, charge 0, SMILES [H]O[H]

The same reaction in each source database:
- BiGG CDAPPA190: CMP C9H12N3O8P + 2 H+ + 1,2-sn-glycerol 3-phosphate = H2O H2O + Cdp diacylglycerol (C19:0, C19:0)
